protoheme,reduced ferredoxin:oxygen oxidoreductase (alpha-methene-oxidizing, hydroxylating)
KEGG reaction R11579

Equation:
Heme + 6 Reduced ferredoxin + 3 Oxygen + 6 H+ <=> Biliverdin + Fe2+ + CO + 6 Oxidized ferredoxin + 3 H2O

Compounds:
* H2O (C00001, H2O)
* Oxygen (C00007, O2)
* Heme (C00032, C34H32FeN4O4)
* H+ (C00080, H)
* Reduced ferredoxin (C00138)
* Oxidized ferredoxin (C00139)
* CO (C00237, CO)
* Biliverdin (C00500, C33H34N4O6)
* Fe2+ (C14818, Fe)

Substrate-product pairs:
* Heme / Biliverdin (RC01270)

Pathways:
* Porphyrin metabolism (map00860)
* Metabolic pathways (map01100)
* Biosynthesis of secondary metabolites (map01110)

Enzymes:
* heme oxygenase (biliverdin-producing, ferredoxin) (EC 1.14.15.20)

Orthologs:
* heme oxygenase (biliverdin-producing, ferredoxin) (HO, pbsA1, K21480): Arabidopsis HO4, HO3, TED4

Cross-references:
* RHEA: 50235
